1,4-dihydroxy-2-naphthoate biosynthesis in Shewanella sediminis (strain HAW-EB3)

Class: Quinol/quinone metabolism

Sub-pathway: 1,4-dihydroxy-2-naphthoate from chorismate
Step 2 of 7: 2-succinyl-5-enolpyruvyl-6-hydroxy-3-cyclohexene-1-carboxylate synthase, gene menD (Ssed_0226), UniProt A8FPR6, EC 2.2.1.9
  isochorismate + 2-oxoglutarate + H(+) = 5-enolpyruvoyl-6-hydroxy-2-succinyl-cyclohex-3-ene-1-carboxylate + CO2 [RHEA:25593]
  Cofactors: Mg(2+), Mn(2+), thiamine diphosphate
  Function: Catalyzes the thiamine diphosphate-dependent decarboxylation of 2-oxoglutarate and the subsequent addition of the resulting succinic semialdehyde-thiamine pyrophosphate anion to isochorismate to yield 2-succinyl-5-enolpyruvyl-6-hydroxy-3-cyclohexene-1-carboxylate (SEPHCHC).
  Evidence for the pathway: by sequence model
